Deposition of Energy leads to Occurrence, Bone Loss
Key event relationship 2849, AOP-Wiki
Upstream event: Deposition of Energy
Downstream event: Occurrence, Bone Loss

Taxa (evidence): human (high), mouse (high), rat (moderate)
Life stages: Adult (high), Juvenile (moderate)
Sex: Male (high), Female (moderate), Unspecific (moderate)

Part of:
- Deposition of energy leading to occurrence of bone loss (AOP 482)

Description:
Energy deposited onto an organism from ionizing radiation (IR) can result in an increase in bone loss. Bone loss refers to a decrease in bone mass or density as observed in a variety of conditions such as osteopenia and osteoporosis (Cummings, Bates, and Black, 2002). Energy deposition can interfere with overall bone integrity and the capacity to withstand mechanical load, leading to an increased risk of fractures (Cummings, Bates, and Black, 2002; Green and Rubin, 2014; Orwoll et al., 2013; Willey et al., 2011; Willey et al., 2013; Wright, 2018). Ionizing energy deposited into an organism is absorbed eliciting breakage of water molecules leading to free radical formation, if this overwhelms the antioxidant capacity, then oxidative stress ensues. If this occurs in bone tissue cells, including osteoblasts, osteoclasts, and osteocytes, it can dysregulate their activity. The subsequent increases in bone resorption and decreases in bone formation culminate in increased bone loss. Bone loss can be induced by a variety of radiation sources, including low linear energy transfer (LET) radiation, such as X-rays, gamma rays, and protons, and high LET radiation, such as heavy ions, at a wide range of doses and dose rates. IR-induced bone loss can be observed through microarchitectural measurements that show the structural deterioration of affected bones.

Evidence collection:
The strategy for collating the evidence on radiation stressors to support the relationship is described in Kozbenko et al 2022. Briefly, a scoping review methodology was used to prioritize studies based on a population, exposure, outcome, endpoint statement.

Weight of evidence:
Overall weight of evidence: High

Biological plausibility:
Extreme stresses, such as energy deposited by IR, can dysregulate bone resorption from osteoclasts and formation from osteoblasts, resulting in bone loss (Donaubauer et al., 2020). Numerous studies have shown that skeletally mature adults exposed to radiotherapy have a greater risk of bone fractures, reduced bone strength, and osteoporosis. Availability of human studies to support this relationship is extensive from both in a clinical and space setting. Bone loss in areas exposed to clinical radiotherapy have been associated with increased fracture risk (Green and Rubin, 2014; Orwoll et al., 2013; Willey et al., 2011, Willey et al., 2013; Wright, 2018). A substantial body of evidence from spaceflight missions demonstrates that the space environment, which consists of IR, induces an imbalance between bone production and resorption (Orwoll et al., 2013; Stavnichuk et al., 2020; Willey et al., 2011). Stavnichuk et al. (2020) performed a meta-analysis using 148 astronauts and found decreased bone density at a rate of 0.8% per month of spaceflight. Even when appropriate nutrition and enhanced physical activity training are implemented, the concentrations of bone resorption indicators increase in astronauts during flight (Farris et al., 2020; Yang et al., 2018).
Irradiated bone has a lower number of osteoblasts than non-irradiated bone. Fewer osteoblasts results in a decrease in the bone formation rate leading to bone loss. This may reduce the synthesis of a new matrix (e.g., collagen) and decrease bone density, which can increase bone loss and the risk of bone fracture (Costa and Reagan, 2019; Farris et al., 2020). Increased osteoclast and decreased osteoblast activity following irradiation results in increased bone resorption and trabecular bone turnover.
Bone marrow is among the most radiosensitive tissues in the body. Another outcome of irradiation on bones is the elimination of red (active, hematopoietic) marrow and the replacement with yellow (or white, inactive, fatty) marrow (ICRP, 2007; Pacheco and Stock, 2013). Yellow marrow is less vascular than red marrow and is therefore more vulnerable to repetitive physiologic skeletal loads (Pacheco and Stock, 2013).
One contributor to bone loss from deposited energy is an increase in reactive oxygen species (ROS), associated DNA damage, and related apoptosis. In bone marrow-derived skeletal cell progenitors, radiation reduced osteoblast development and promoted ROS generation (Willey et al., 2011; Yang et al., 2018). Total body irradiation in rodents increases the production of ROS in marrow cells and accelerates cell death. These findings suggested that irradiation could generate oxidative stress, inhibiting osteoblast development and differentiation while promoting bone resorption. As a result, radiation may influence key bone cell processes by promoting the generation of ROS and suppressing osteoblasts. After gamma irradiation, male C57BL/6 mice showed reduced cancellous BV/TV in the proximal tibia and lumbar vertebrae, higher osteoclast surface in the tibia, and increased ROS generation in marrow cells (Donaubauer et al., 2020; Tian et al., 2017; Willey et al., 2011; Yang et al., 2018).
The degree of bone mineralization and bone density are direct indicators of bone loss in the body that are depleted following irradiation (Farris et al., 2020; Green and Rubin, 2014; Slyfield et al., 2012). Changes to trabecular and cortical parameters also indicate bone loss due to the deposition of energy. Indirect measures of bone loss following radiation can include the incidence of fractures as well as the energy required to fracture the bone (Fonseca et al., 2014; Turner, 2002). In addition, stiffness and the elastic modulus have been shown to positively correlate with the degree of mineralization of bones (Fonseca et al., 2014; Turner, 2002).

Empirical evidence:
The empirical data relevant to this KER provides support for the linkage between deposition of energy and bone loss. The majority of the evidence supporting this relationship comes from studies examining the effect of IR sources, including X-rays, gamma rays, protons, and heavy ions, on the skeletal system. Current literature on the subject explores the deterioration of bone structure under exposure to a wide range of doses (0.05-64 Gy), dose rates (0.1-4 Gy/min), and LET levels (0.23-175 keV/µm). IR exposure consistently resulted in increased bone loss, often in a dose- and time-dependent manner (Alwood et al., 2017; Alwood et al., 2010; Bandstra et al., 2009; Bandstra et al., 2008; Chandra et al., 2017; Chandra et al., 2014; Ghosh et al., 2016; Green et al., 2012; Hamilton et al., 2006; Hui et al., 2014; Lloyd et al., 2012; Nishiyama et al., 1992; Stavnichuk et al., 2020; Willey et al., 2010; Wright et al., 2015; Yumoto et al., 2010).
Dose Concordance
Current literature on the effects of IR on bone tissue provides strong evidence for a dose concordance relationship between energy deposition and bone loss. Once energy is deposited onto matter at all doses, follow-on downstream events are immediately initiated. The models used in these studies, mostly C57BL/6 mice, generally experienced some degree of degradation in one or more parameters of bone structure or quality, including bone mineral density (BMD), bone volume fraction (BV/TV), connectivity density (Conn.D), trabecular number (Tb.N), trabecular separation (Tb.Sp), trabecular thickness (Tb.Th), maximum load, stiffness, the elastic modulus, and the frequency of fractures after irradiation.
A few human studies show the response after a given dose of IR. Patients with uterine cervix carcinoma irradiated with photons (4 MV) showed similar reductions in CaCO3 content by an average of 55 mg after both 22.4 and 45 Gy (Nishiyama et al., 1992). In astronauts exposed to space radiation, bone density is estimated to be reduced at 0.8% per month in lower limbs and 0.1% per month in upper limbs as longer duration flights lead to a higher dose of IR (Stavnichuk et al., 2020). Short duration flights (<30 days) led to decreased bone density up to 10%, which could be due to an early onset of increased resorption and late onset of increased formation (Stavnichuk et al., 2020). However, astronauts are also exposed to microgravity and not just radiation. A follow-up study of the Stockholm I and II Trials found a significantly increased incidence of femoral neck or pelvic fractures in rectal carcinoma patients receiving 25 Gy of radiotherapy compared to unexposed patients (Holm et al., 1996). Multiple clinical studies demonstrate that increasing fractionated doses of photons from ~40-60 Gy during radiotherapy lead to an increased incidence of bone fractures, likely due to lower bone mass after higher radiation doses (Dickie et al., 2009; Overgaard, 1988).
Of the studies that examined the effects of irradiation in animal models with low LET sources, such as X-rays, gamma rays, and protons, most found that low doses (<2 Gy) could result in bone loss (Alwood et al., 2017; Bandstra et al., 2008; Lloyd et al., 2012). Similarly, higher LET sources, such as heavy ions, could result in bone loss at doses as low as 0.1 Gy (Alwood et al., 2017; Alwood et al., 2010; Bandstra et al., 2009; Ghosh et al., 2016; Yumoto et al., 2010). However, changes at low doses were often non-significant.
Exposure to high doses (>2 Gy) of IR resulted in statistically significant bone loss in almost all cases, regardless of the radiation type, along with greater changes compared to lower doses (Alwood et al., 2017; Alwood et al., 2010; Bandstra et al., 2008; Chandra et al., 2017; Chandra et al., 2014; Green et al., 2012; Hamilton et al., 2006; Hui et al., 2014; Jia et al., 2011; Willey et al., 2010; Wright et al., 2015; Yumoto et al., 2010). While bone loss was generally significant in all high dose studies, Hamilton et al. (2006) and Alwood et al. (2017) compared the impact that exposure to the same dose of radiation has on bone structure when multiple sources with different LET levels are used. They found that changes in BV/TV and Tb.Th were generally LET-dependent, with higher LET sources consistently inducing greater loss of bone than lower LET sources. However, some measurements, including Tb.N, Tb.Sp, and Conn. D, did not always follow this trend.
Studies that examined the impact of a range of radiation doses on bone structure in the same model provide excellent evidence for a dose-dependent relationship between energy deposition and bone loss. These studies found that high dose radiation generally resulted in more pronounced bone loss than low dose radiation (Alwood et al., 2017; Alwood et al., 2010; Bandstra et al., 2008), except for the study by Yumoto et al. (2010), which observed significant dose-dependent decreases in BV/TV and Conn. D at 0.1 and 0.5 Gy compared to non-irradiated controls, but a non-significant decrease at 2 Gy. Bandstra et al. (2008) observed linear, dose-dependent decreases in BV/TV and volumetric BMD (vBMD) from 0.5-2 Gy, while Tb.Sp similarly increased in a linear, dose-dependent manner at 0.5-2 Gy. Alwood et al. (2017) observed proton and 56Fe radiation both induced a decrease in BV/TV and Tb.N at 2 Gy, but not at 0.05 or 0.1 Gy. Alwood et al. (2010) observed significant changes to BV/TV, Tb.Sp, Tb.N, Conn. D, cancellous bone stress, and the elastic modulus after exposure to 2 Gy of 56Fe heavy ions, while 0.5 Gy did not result in significant changes to any measures of bone structure. Jia et al. (2011) showed that BMD decreased almost 2-folds with each increasing dose (5, 10, 15, 20 Gy) from 0 Gy. A significant decrease in BV/TV was observed in mice exposed to 5Gy compared to the control group, while 1 Gy did not result in any significant changes (Pendleton et al., 2021). Mice exposed to 0.5 Gy in a single or fractionated dose (0.17 X3) of high-LET 28 SI ions showed significant reductions in bone volume, respectively, when compared to sham controls (Macias et al. 2017). Additionally, under spaceflight conditions mice were observed to exhibit a 6.23% decrease in BV/TV and a 11.91% decrease Tb.Th in the pelvis compared to the ground control group (Blaber et al., 2013).
Time Concordance
In the current literature, there is limited evidence of a time-concordance relationship between energy deposition and bone loss. When energy is deposited onto biological models it immediately causes ionization events which directly lead to downstream events occurring at later time points. In patients with uterine cervix carcinoma irradiated with protons (4 MV) at 22.5 and 45 Gy, bone CaCO3 content decreased linearly from 140 mg to 84 mg after 3 months, plateauing at about 70 mg after 6 and 12 months (Nishiyama et al., 1992). A higher incidence of fractures was observed in patients receiving 25 Gy of photons compared to unexposed patients, measured 5 years after exposure (Holm et al., 1996). Current data in animal models suggests that most bone loss occurs in the first few months after exposure. In mice exposed to 5 Gy gamma radiation, significant decline was found in both mineral/bone matrix ratio and bone volume fraction 10 days following exposure (Green et al. 2013). The BV/TV of control mice after 12 weeks decreased 11.5% compared to the 0 Gy at 11 days. After exposure to 5 Gy, BV/TV in mice decreased 23% after 11 days and –21.6% after 12 weeks (Pendleton et al., 2021). At 12 weeks post-exposure to 20 Gy gamma rays, Tb.Sp and the ratio of bone surface to volume (BS/BV) were increased, while BV/TV, Tb.Th, Tb.N, and maximum loading were decreased (Zou et al., 2016). One week to 1 year after exposure resulted in significant decreases in BMD, BV/TV, Tb.N, Conn.D, bending strength, the elastic modulus, and stiffness (Alwood et al., 2017; Green et al., 2012; Hui et al., 2014; Oest et al., 2018; Zhang et al., 2019). Mandair et al. 2020 observed a significant decrease in mineral/matrix ratio in the endosteal and mid-cortical bone 2 weeks following 20 Gy (4 X 5Gy) radiation exposure, with a progressive decrease 4- and 8-weeks post exposure (Mandair et al. 2020). In mice exposed to 5 or 20 Gy of x-ray radiation, a significant decrease in bone volume was shown in irradiated mice with both 5 Gy and 20 Gy at 6-, 12- and 26-weeks post irradiation. A significant increase in Trabecular spacing (Tb sp) was also shown in the 20 Gy irradiated mice when compared with control groups up to 13 weeks post-irradiation (Wernle et al.2010).
Essentiality
In vivo studies show that bone loss mainly occurs in the bone tissue directly receiving radiation. In several experiments, malleable lead shielding was used to protect the contralateral limbs of mice from the effects of IR. Contralateral bone tissue was harvested and was compared to the bone tissue directly receiving radiation. Relative to baseline levels, shielding of contralateral limbs consistently attenuated the effects of IR on all markers of bone loss compared to non-shielded limbs. Shielding reduced the IR-induced changes to various bone loss measures including BV/TV, Conn.D, Tb.N, and Tb.Th (Oest et al., 2018; Wright et al., 2015). Furthermore, Baxter et al. (2005) found that the risk of osteoporotic fractures in humans exposed to radiotherapy increased only at the irradiated site. However, some studies still show bone loss in shielded limbs, possibly due to the abscopal effects of radiation (Zhang et al., 2019; Zou et al., 2016).

Uncertainties and inconsistencies:
-
At 8 days post-16 Gy irradiation, there was a significant increase in trabecular BV/TV relative to the non-irradiated controls, contrary to the expected reduction in bone volume usually seen following energy deposition (Hui et al., 2014).
-
When exposed to 0.1, 0.5, and 2 Gy of 56Fe heavy ions, mice did not follow the expected dose-dependent response. Compared to non-irradiated controls, 0.1 and 0.5 Gy irradiation resulted in significant 16% and 18% decreases in BV/TV, respectively. 2 Gy radiation did not have a significant effect on trabecular BV/TV. 0.1 and 0.5 Gy irradiation similarly decreased Tb.N by 7% and 5%, respectively, while changes following 2 Gy irradiation were non-significant (Yumoto et al., 2010).
-
Many clinical studies demonstrate that bone loss occurs following radiotherapy in humans (Willey et al., 2011). However, very few studies specify the dose of radiation used, reducing the availability of human studies and an understanding of dose-effects.
-
There was approximately a 2-fold increase in %BV/TV of the distal femur of mice following a 0.5 Gy of 56Fe compared to the sham-irradiated group (Bokhari et al., 2019)
-
There was a significant increase in trabecular BV/TV, Conn.D and Tb.N after mice were exposed to 4.4 cGy of ionizing radiation (Karim and Judex, 2014)
-
Exposure to 0.5 Gy 56Fe radiation in WB and 6/G mice improved cancellous bone microarchitecture 21 days after irradiation and continued to improve during recovery period. Additionally, in irradiated WB and G/6 mice, cancellous bone volume of the distal femur was 78% and 5% greater compared to their sham control groups (Bokhari et al. 2019).
-
Bone mineral to matrix ratio, which is correlated with mineral density, was significantly increased at 4 weeks post 20 Gy irradiation in mice tibia (Gong et al. 2013). However, at 12 weeks the parameters shifted in the opposite direction with the ratio significantly decreasing in the irradiated group. It is important to note that these findings were done using Raman spectroscopy, which is not a well-established technology for biochemical measurements. In another study, mineral crystallinity which also supports mineral density, was transiently increased from weeks 2 to 4 after irradiation (4x5Gy) (Oest et al., 2016).

Known modulating factors:
Modulating Factor | MF details | Effects on the KER | References
Drug | Risedronate | Led to restored BV/TV and Conn. D levels after radiation. | Willey et al., 2010
Genotype | Loss of function mutations (like in sclerosteosis and van Buchem disease) in the SOST gene for sclerostin (sclerostin is a Wnt receptor antagonist that inhibits osteoclastogenesis). | Radiation did not affect BMD and BV/TV in sclerostin knockout mice. | Chandra et al., 2017
Drug | 1–34 amino-terminal fragment of parathyroid hormone (osteoporosis treatment that attenuates osteoblast apoptosis). | Treatment with 60 µg/kg/day for 27 days led to increased BV/TV and BMD after radiation-induced decreases. | Chandra et al., 2014
Age | Old age | Lower estrogen at old age is thought to contribute to the detrimental effects of radiotherapy on bone loss in elderly patients. | Pacheco and Stock, 2013

Quantitative understanding:
The following are a few examples of quantitative understanding of the relationship. All reported findings are statistically significant at various alpha levels as listed in the original sources.

Response-response relationship:
Dose Concordance
Reference | Experiment Description | Result
Overgaard, 1988 | In vivo. Patients receiving post-mastectomy photon radiation (8 MV) had the number of rib fractures evaluated with chest radiograms. | The frequency of fractures increased dose-dependently between 40 and 50 Gy (12 fractions) and between 50 and 55 Gy (22 fractions), resulting in a maximum of 48% of patients with rib fractures at 50 Gy.
Holm et al., 1996 | In vivo. Rectal carcinoma patients received preoperative radiotherapy with photons at 25 Gy (500 irradiated, 527 control). The source of photons was either 60Co or a 6-21 MV linear accelerator. The incidence of hospitalizations for femoral neck or pelvic fracture was determined at a 5-year follow-up. | Patients irradiated with 25 Gy had an incidence of pelvic fracture of 5.3%, while significantly fewer non-irradiated patients were admitted for fracture (2.4%).
Dickie et al., 2009 | In vivo. Lower extremity soft tissue sarcoma patients receiving radiotherapy were divided into patients with lower extremity fractures (n=21) and patients without fractures (n=53). The average dose received was compared between the two groups. | Radiotherapy patients that had a bone fracture received an average dose of 45 Gy. Patients without a fracture had a lower average dose of 37 Gy. In addition, the maximum dose received by patients with a fracture was 64 Gy, while the maximum dose received by non-fractured patients was 59 Gy.
Nishiyama et al., 1992 | In vivo. Patients with uterine cervix carcinoma from 1989 to 1990 with or without 4 MV photon irradiation to lumbar vertebrae had bone mineral content (measured in mg CaCO3 eq/cm3) determined. Radiation was given in 1.8 Gy fractions over 5 weeks for a total dose of either 22.5 or 45 Gy to the vertebrae (radiation plan dependent). | The control group did not show a change in bone mineral content. Both 22.5 and 45 Gy reduced bone mineral content by about 55 mg.
Stavnichuk et al., 2020 | In vivo. A meta-analysis that extracted the percent change in bone density in 148 astronauts from articles from 1971 to 2019. The longer the spaceflight, the higher dose of IR the astronauts received, although IR was not the only stressor that the astronauts would have received. | In missions from 30 to 250 days, the estimated reduction in bone density was 0.1% per month in upper limbs and 0.8% per month in lower limbs.
Bandstra et al., 2008 | In vivo. 58-day-old, female, juvenile, C57BL/6J mice were exposed to whole-body irradiation with 0.5, 1, and 2 Gy of 250 MeV protons at a rate of 0.7 Gy/min. Microarchitecture measurements, including trabecular BV/TV, Tb.Sp, and vBMD, were measured in the proximal tibiae. Three-point bending tests on the left femora were performed to assess mechanical parameters. | Following exposure to 2 Gy of proton radiation, mice showed significant changes in bone structure compared to the non-irradiated controls, including a 20% loss of trabecular BV/TV, an 11% increase in Tb.Sp, and a 19% decrease in trabecular vBMD. BV/TV also decreased by 13% at 1 Gy. 0.5 Gy irradiation did not result in significant changes to trabecular bone structure. BV/TV and vBMD followed a decreasing trend at 1 and 2 Gy, and Tb.Sp similarly showed a linear, dose-dependent increase. No significant changes to mechanical strength were observed at any dose.
Hamilton et al., 2006 | In vivo. 9-week-old, juvenile, female, C57BL/6 mice were exposed to 2 Gy whole-body irradiation from different sources, including LET=0.23 keV/µm 60Co gamma rays, LET=0.4 keV/µm protons, LET=13 keV/µm 12C, and LET=148 keV/µm 56Fe. 4 months post-exposure, microarchitectural parameters, including trabecular BV/TV, Tb.Sp, Tb.Th, Tb.N, cortical porosity (Ct.Po), cortical volume (Ct.V), and Conn.D (integrity), were measured in the proximal tibiae. | Compared to non-irradiated controls, mice from all radiation groups experienced significant decreases in trabecular BV/TV following exposure to 2 Gy of IR, including decreases of 29% for gamma rays, 35% for protons, 39% for 12C, and 34% for 56Fe. Tb.Th showed a LET-dependent difference in IR-induced bone loss, with high LET sources (12C and 56Fe) showing significant decreases of 10% and 11%, respectively, while changes caused by low LET sources (gamma rays and protons) were non-significant. Only proton-irradiated mice experienced significant changes in Tb.N, and Tb.Sp, with a 20% decrease in Tb.N and a 22% increase in Tb.Sp. Trabecular Conn.D declined significantly in all radiation groups following exposure, with decreases of 54% for gamma rays, 64% for protons, 54% for 12C, and 46% for 56Fe. Ct.Po and Ct.V did not change significantly compared to the control after exposure to gamma, proton, 12C, or 56Fe radiation.
Willey et al., 2010 | In vivo. 20-week-old, adult, female, C57BL/6 mice were exposed to whole body irradiation with 2 Gy of 140 kVp X-rays at a rate of 1.36 Gy/min. Microarchitectural parameters, including BV/TV, Conn.D, Tb.N, Tb.Th, Tb.Sp, Ct.V, Ct.Po, polar moment of inertia (pMOI), the percent eroded surface at the endocortical surface (Ec.ES/Ec.BS), vBMD, and marrow volume (Ma.V) were measured in the tibiae. | The irradiated group experienced a 30% decrease in BV/TV and a 53% decrease in Conn.D in the proximal tibia after 3 weeks. Similar changes occurred in the distal femur and the fifth lumbar vertebrae. Decreases in vBMD and Tb.N and increases in Tb.Sp were observed from 1-3 weeks in the proximal tibia, distal femur, and the fifth lumbar vertebrae. vBMD decreased a maximum of 44%, Tb.N decreased a maximum of 13%, and Tb.Sp increased a maximum of 15%. There was no significant change in Tb.Th. Neither endocortical or periosteal Ct.V, Ct.Po, Ma.V, or pMOI changed significantly after exposure to X-rays. Ec.ES/Ec.BS increased by 68% at week 3.
Ghosh et al., 2016 | In vivo. 16-week-old, adult, male C57BL/6 mice were exposed to whole body irradiation with 1 Gy of LET=150 MeV/µm 56Fe heavy ion radiation at a rate of 0.1 Gy/min. Microarchitectural measurements, including BV/TV, Tb.Th, Tb.Sp, and Tb.N, were measured in the cancellous bone of the tibia. | Compared to non-irradiated controls, mice that underwent total body irradiation experienced a 14% decrease in BV/TV, an 11% increase in Tb.Sp, and a 14% decrease in Tb.N. The resulting change in Tb.Th after irradiation was not significant.
Alwood et al., 2010 | In vivo. 4-month-old, adult, male, C57BL/6 mice were exposed to irradiation with 0.5 Gy (low dose) and 2 Gy (high dose) of 1 GeV/nucleon 56Fe heavy ions at a rate of 0.45 Gy/min and 0.9 Gy/min, respectively. 1-month post-irradiation, microarchitectural parameters, including BV/TV, Tb.Sp, Tb.N, cortical thickness (Ct.Th), cortical bone area (Ct.BA), and Conn.D, were measured in the mineralized cancellous bone tissue of the fourth lumbar vertebra. Stress transfer was assessed within the fourth lumbar vertebra. The elastic modulus of the cancellous centrum compartment and whole-vertebral body were determined with an axial compression test. | Compared to non-irradiated controls, mice that were exposed to 2 Gy of heavy ions showed a 14% decrease in cancellous BV/TV, a 9% decrease in Tb.N, and an 18% decrease in Conn.D, as well as a 12% increase in Tb.Sp. The average cancellous tissue stress increased by 27% within the centrum following 2 Gy. The centrum elastic modulus (30%) and whole-vertebral body elastic modulus (10%) were decreased at 2 Gy. Mice that received a 0.5 Gy dose did not exhibit a significant degradation in bone structure or mechanical properties. Ct.Th and Ct.BA were not significantly affected.
Green et al., 2012 | In vivo. 8- and 16-week-old (young and mature adult) C57BL/6J mice were irradiated with 5 Gy of 137Cs gamma rays at a rate of 0.6 Gy/min. 8 weeks post-irradiation, microarchitectural parameters, including BV/TV, Tb.N, Tb.Sp, and Conn.D, were measured in the proximal tibial bones of the mice. | Compared to non-irradiated controls, mice showed decreases of 45% and 51% for BV/TV, 34% and 21% for Tb.N, and 81% and 85% for Conn.D, as well as a 56% and 28% increase in Tb.Sp, in young and mature adults, respectively.
Bandstra et al., 2009 | In vivo. 16-week-old, adult, male, C57BL/6 mice were irradiated with 0.47 Gy of LET=151.4 keV/µm 56Fe heavy ions at a rate of 4 Gy/min. Nine weeks after irradiation, microarchitectural parameters, including BV/TV, Conn. D, Tb.Sp, Tb.Th, Tb.N, Ct.V (excluding marrow volume), cortical total volume (Ct.TV, including marrow volume), Ct.Po, pMOI and vBMD, were measured in the trabecular bone of the proximal humerus. | Compared to non-irradiated controls, mice saw a 17% decrease in BV/TV and a 4% decrease in Tb.Th in the trabecular bone of their proximal humerus. While the changes to BV/TV and Tb.Th were statistically significant, the changes to the other microarchitecture parameters were not significant. After exposure to 0.47 Gy radiation, the proximal humerus experienced a significant decrease in BV (4%), TV (3%), and pMOI (6%), as well as a significant increase in Ct.Po (6%), compared to the control. After exposure to 0.18 Gy radiation, the proximal tibia experienced non-significant changes to all endpoints.
Yumoto et al., 2010 | In vivo. 16-week-old, adult, male, C57BL/6 mice were exposed to whole-body irradiation with 0.1, 0.5, and 2 Gy of LET=150 keV/µm 56Fe heavy ions at a rate of 0.2-1 Gy/min. 3 days after irradiation, BV/TV, Tb.Th, Tb.N, and Conn. D were measured in the proximal tibiae of the mice. | Compared to non-irradiated controls, 0.1 and 0.5 Gy irradiation resulted in significant 16% and 18% decreases in BV/TV, respectively. 2 Gy radiation did not have a significant effect on trabecular BV/TV. 0.1 and 0.5 Gy irradiation similarly decreased Tb.N by 7% and 5%, respectively, while changes following 2 Gy irradiation were non-significant. Following 0.1 and 0.5 Gy irradiation, Conn. D decreased by 21% and 24%, respectively. Tb.Th was not affected by IR at any of the measured doses.
Alwood et al., 2017 | In vivo. 16-week-old, adult, male, C57BL/6J mice were irradiated with 0.05, 0.1, 0.5, or 2 Gy of either LET»0.52 keV/µm protons or LET»175 keV/µm 56Fe heavy ions. At 5 weeks and 1 year after exposure, microarchitectural parameters, including BV/TV, Tb.N, Tb.Th, Tb.Sp, Ct.BV, and Ct.Th, were measured in the proximal tibial metaphysis of the mice. | At 5 weeks post-exposure, IR affected BV/TV and Tb.N in an identical manner. High doses of 56Fe radiation (0.5 and 2 Gy) resulted in a 16% and 31% decrease, respectively, in both parameters compared to non-irradiated controls, while 2 Gy of protons similarly caused a 22% reduction in both. 0.5 Gy of protons caused non-significant decreases in BV/TV and Tb.N (11 and 13%, respectively). 2 Gy of proton irradiation also resulted in an increase in Tb.Sp, but it did not affect Tb.Th. Low doses (0.05 and 0.1 Gy) did not have an effect on bone loss after exposure to either protons or 56Fe heavy ions. Ct.BV and Ct.Th were not significantly affected in the femur midshaft.
Lloyd et al., 2012 | In vivo. 16-week-old, adult, female, C57BL/6 mice were exposed to whole body irradiation with 1 Gy of low LET protons at a rate of ~0.6 Gy/min. Microarchitectural parameters, including BV/TV, Conn. D, Tb.N, Tb.Sp, Ct.BV, Ct.TV, Ct.Po, and pMOI were measured in the proximal tibia and distal femur of the mice. Three-point bending tests on the left femur were performed to assess mechanical parameters. | Compared to non-irradiated controls, BV/TV, Conn. D, and Tb.N in the proximal tibiae of the mice decreased significantly by 16%, 28%, and 7.7%, respectively, while Tb.Sp increased significantly by 9%. Microarchitectural parameters of the distal femur were not as affected, with BV/TV and Conn. D decreasing significantly by 22% and 37%, respectively, while Tb.N and Tb.Sp were unchanged. Ct.BV, Ct.TV, Ct.Po, and pMOI were not significantly affected by radiotherapy in the femur or tibiae. Mechanical strength was not significantly changed by radiation.
Chandra et al., 2017 | In vivo. The distal metaphyseal region of right femurs of 8- to 10-week-old male mice were irradiated with 8 Gy of focal SARRP (small animal radiation research platform) X-ray radiation at a rate of 1.65 Gy/min. vBMD, BV/TV, Tb.N, and Tb.Sp were measured from the femurs of the mice. Linear elastic analysis was performed to assess stiffness. | Compared to non-irradiated controls, irradiated mice experienced a 30% decrease in vBMD, a 31% decrease in BV/TV, a 13% decrease in Tb.N, and a 19% increase in Tb.Sp. Trabecular bone stiffness decreased 56%.
Chandra et al., 2014 | In vivo. Three-month-old female Sprague-Dawley rats were irradiated at the proximal metaphyseal region of the right tibiae with 16 Gy of SARRP X-rays, fractionated into two 8 Gy doses at a rate of 1.65 Gy/min. Stiffness, BMD, BV/TV, Tb.N, and Tb.Sp were measured from the tibiae of the rats. | Compared to non-irradiated controls, IR exposure resulted in a 14.3% decrease in BMD, a 17.7% decrease in BV/TV, a 17.7% decrease Tb.N, and a ~25% increase in Tb.Sp at 28 days post-exposure. Trabecular stiffness was decreased 51%.
Hui et al., 2014 | In vivo. 16-week-old adult female BALB/c mice were exposed to a single 16 Gy dose of 250 kVp X-rays. The BV/TV and Ct.Th of the distal femurs of irradiated mice were measured. | Compared to non-irradiated controls, irradiation resulted in the mice experiencing a ~55% decrease in trabecular BV/TV at 30 days post-exposure. Ct.Th increased significantly by ~12% at day 8 post-exposure.
Wright et al., 2015 | In vivo. The hindlimbs of 20-week-old adult male mice were irradiated with 2 Gy of 320 kV X-rays at a rate of 1.6 Gy/min to the right hindlimb. 7 days post-irradiation, microarchitectural measurements, including BV/TV, Conn. D, Tb.N, Tb.Th, and Tb.Sp, were measured in the tibia and femur of the affected hindlimb. | Compared to baseline levels, 2 Gy of IR resulted in a 22% and 14% (significant only against controls) decrease in BV/TV, a 50% and 45% (significant only against baseline) decrease in Conn. D, a 16% (significant only against baseline) and 13% decrease in Tb.N, and a 20% (significant only against baseline) and 16% increase in Tb.Sp in the proximal tibia and distal femur, respectively.
Oest et al., 2018 | In vivo. An experiment was done on 6-week-old female BALB/cj mice exposed to 5 Gy X-ray radiation (225 kV beam at 17 mA) to the femur. Changes in BV/TV, Conn.D, Tb.Th, Tb.N, Ct.BA and Ct.Th were measured up to 26 weeks after exposure. Three-point bending tests were used to assess the mechanical properties of the whole bone and of cortical bone at the mid-diaphysis of the femur. | In metaphyseal trabecular bone at 12 weeks, BV/TV was decreased by 69%, Tb.N by 79%, and Conn.D by 93% compared to the sham group. Tb.Th was increased compared to controls until 8 weeks. In the epiphyseal compartment, similar trends were seen. BV/TV decreased by 21%, Tb.N decreased by 30%, connectivity density decreased by 51%, and Tb.Th increased by 12%. Ct.Th decreased 8.1% and Ct.BA decreased 8.3% in the mid-diaphysis after 12 weeks compared to controls. In the metaphyseal region, cortical parameters increased. By 12 weeks, bending strength was reduced by 14.1% and bending stiffness was reduced by 13.3%. For cortical bone at 12 weeks, flexural strength decreased 5.7% and the flexural modulus decreased 4.9%.
Zou et al., 2016 | In vivo. Male Sprague-Dawley rats were exposed to 20 Gy radiation (0.8 Gy/min) using 137Cs gamma ray irradiation chamber for tibia and distal femur. Non-irradiation body parts were shielded, and contralateral sides of the femur and tibia were also harvested. BMD, BV/TV, Ct.Po, Tb.Th, and Tb.N of the irradiated femur were determined 12 weeks after exposure. Three-point bending tests were performed on the femur to assess mechanical parameters. | Trabecular BMD of the irradiated femur was reduced by 21.2% in comparison with the control group. Trabecular BV/TV was reduced by 30.8% at the irradiated femur. Compared to the control group, BS/BV was increased by 32.9% at the irradiated femur. Both Tb.Th and Tb.N decreased after irradiation 17.5% and 18.1%, respectively. Tb.Sp increased after irradiation by 39% in the irradiated femur. Ct.Po was increased by 13.8% and 17.9%. Regarding tibia, BMD decreased 8.5%, and trabecular bone volume did not change significantly at 2 weeks post irradiation but decreased significantly in both irradiated and contralateral tibia at 12 weeks. The maximum loading of the femur was decreased 32.6% after 12 weeks.
Zhang et al., 2019 | In vivo. An experiment was done on 4-week-old male C57BL/6J mice exposed to 2 Gy X-ray radiation at the mid-shaft of the left femur. Changes in BMD, BV/TV, Tb.Th, Tb.N were measured 7 and 28 days after exposure. | 7 days after irradiation, substantial degeneration of trabecular microarchitecture, with losses of 19% for BMD, 17% for BV/TV, 16% for Tb.Th, and an increase of 31% for Tb.Sp. Irradiated femurs showed further degeneration after 28 days. BMD decreased 15%, BV/TV decreased 42%, Tb.Th decreased 17%, Tb.N decreased 30%, and Tb.Sp increased 62%.
Blaber et al., 2013 | In vivo. 16-week-old female mice were subjected to 15-days of spaceflight. Changes in BV/TV and Tb.Th were anazlyed with micro-computed tomography (μCT). | Spaceflight resulted in a 6.23% decrease in BV/TV and a 11.91% decrease Tb.Th in the pelvis compared to the ground control.
Jia et al., 2011 | In vivo. 10 to 12-weeks-old male mice were exposed to 0, 5, 10, 15 and 20 Gy of X-ray. BMD was determined at day 7 to 14 after irradiation and using the standard DEXA technique. | Decreases in BMD in the femur, tibia and lumbar vertebrae were approximately 2-fold with each increasing dose (5, 10, 15, 20 Gy) from 0 Gy.
Macias et al., 2016 | In vivo, four-month-old female BALB/cByJ were exposed to a fractionated dose of 0.5 Gy (3X 0.17), single dose of 0.17 or 0.5 Gy high-LET 28Si ions. Bone volume was assessed using microcomputed tomography (micro-CT) | Mice exposed to 0.5 Gy in an acute or fractionated dose produced a –14 and –18% bone volume reductions, respectively, when compared to sham controls.
Pendleton et al., 2021 | In vivo. 17-week-old male mice were exposed to 0, 1, 5 Gy of 137Cs gamma rays at 0.76 Gy/min. BV/TV, were measured 11 days and 12 weeks post radiation using micro-computed tomography. | BV/TV decreased for 0 Gy by 11.5% after 12 weeks compared to the control at 11 days. For 5 Gy, BV/TV decreased by 23% after 11 days and by 21,6% after 12 weeks compared to the control group. Results for 1 Gy were not significant.

Time scale:
Time Concordance
Reference | Experiment Description | Result
Holm et al., 1996 | In vivo. Rectal carcinoma patients received preoperative radiotherapy with photons at 25 Gy (500 irradiated, 527 control). The source of photons was either 60Co or a 6-21 MV linear accelerator. The incidence of hospitalizations for femoral neck or pelvic fracture was determined at a 5-year follow-up. | By 5 years post-radiotherapy, 5.3% of irradiated patients were admitted for a fracture, while 2.4% of non-irradiated patients were admitted for a fracture.
Nishiyama et al., 1992 | In vivo. Patients with uterine cervix carcinoma from 1989 to 1990 with or without 4 MV photon irradiation to lumbar vertebrae had bone mineral content (measured in mg CaCO3 eq/cm3) determined. Radiation was given in 1.8 Gy fractions over 5 weeks for a total dose of either 22.5 or 45 Gy to the vertebrae. | The control group did not show a change in bone mineral content over time. Bone mineral content was 140 mg in the pre-treatment for the irradiated group. Bone mineral content was 95 mg after irradiation (5 weeks), 84 mg after 3 months, 74 mg after 6 months, and 71 mg after 12 months.
Hui et al., 2014 | In vivo. 16-week-old adult female BALB/c mice were exposed to a single 16 Gy dose of 250 kVp X-ray radiation. The BV/TV of the distal femurs of irradiated mice were measured. | Trabecular BV/TV initially increased relative to the non-irradiated control on day 3, but gradually declined to day 8 until it was ~55% lower relative to controls on day 30. Ct.Th increased significantly by ~12% at day 8 post-exposure.
Zou et al., 2016 | In vivo. Male Sprague-Dawley rats were exposed to 20 Gy radiation (0.8 Gy/min) using 137Cs gamma ray irradiation chamber for tibia and distal femur. Non-irradiation body parts were shielded, and contralateral sides of the femur and tibia were also harvested. BMD, BV/TV, Ct.Po, Tb.Th, and Tb.N of the irradiated femur were determined 12 weeks after exposure. Three-point bending tests were performed on the femur to assess mechanical parameters. | Trabecular BMD of the irradiated femur was reduced by 21.2% after 12 weeks. Trabecular BV/TV was reduced by 30.8% after 12 weeks. Compared to the control group, BS/BV was increased by 32.9% after 12 weeks. Both Tb.Th and Tb.N decreased after 12 weeks 17.5% and 18.1%, respectively. Tb.Sp increased after 12 weeks by 39% in the irradiated femur. Ct.Po was increased by 13.8% and 17.9% after 12 weeks. Regarding tibia, BMD decreased 8.5% after 12 weeks, and trabecular bone volume did not change significantly at 2 weeks post irradiation but decreased significantly in both irradiated and contralateral tibia at 12 weeks. The maximum loading of the femur was decreased 32.6% after 12 weeks.
Oest et al., 2018 | In vivo. An experiment was done on 6-weeks old female BALB/Cj mice exposed to 5 Gy X-ray radiation to the femur. Changes in BV/TV, Conn.D, Tb.Th, Tb.N, Ct.BA and Ct.Th were measured up to 26 weeks after exposure. Three-point bending tests were used to assess the mechanical properties of the whole bone and of cortical bone at the mid-diaphysis of the femur. | In metaphyseal trabecular bone BV/TV, Tb.N, and Conn.D increased slightly during the radiation period but declined almost linearly between 1 and 26 weeks, reaching 69%, 79%, and 93% below the initial values, respectively, by 12 weeks. Tb.Th was increased. In the epiphyseal compartment, similar trends can be seen. By 12 weeks, BV/TV, Tb.N, and Conn.D declined linearly after exposure reaching 21%, 30%, and 51% below the control group, respectively. Tb.Th was increased. All mechanical parameters increased over time up to 26 weeks, but the parameters of irradiated mice were lower than those for control mice. Both cortical parameters were decreased about 8% in the mid-diaphysis by 12 weeks. By 12 weeks, bending strength was reduced by 14.1% and bending stiffness was reduced by 13.3%. For cortical bone at 12 weeks, flexural strength decreased 5.7% and the flexural modulus decreased 4.9%.
Alwood et al., 2017 | In vivo. 16-week-old, male, C57BL6/J mice were subjected to low LET protons or high-LET 56Fe ions using either low (5 or 10 cGy) or high (50 or 200 cGy) doses. Trabecular microarchitectural parameters such as BV/TV, and Tb.N were measured in the in the proximal tibial metaphysis. | In the proximal tibia, 50 and 200 cGy 56Fe induced a reduction in BV/TV (16 percent and 31%, respectively) and Tb.N (16 percent, and 31%, respectively) at 5 weeks after irradiation, compared to the control group. For protons, 200 cGy resulted in a 22% reduction in BV/TV and Tb.N, while 50 cGy resulted in a trend toward lower BV/TV and Tb.N. After 1 year, no changes in any endpoints were observed other than a 25% decrease in both BV/TV and Tb.N at 200 cGy (non-significant).
Zhang et al., 2019 | In vivo. An experiment was done on 4-week-old male C57BL/6J mice exposed to 2 Gy X-ray radiation at the mid-shaft of the left femur. Changes in BMD, BV/TV, Tb.Th, Tb.N were measured 7 and 28 days after exposure. | 7 days after irradiation, substantial degeneration of trabecular microarchitecture occurred, with losses of 19% for BMD, 17% for BV/TV, 16% for Tb.Th, and an increase of 31% for Tb.Sp. Irradiated femurs showed further degeneration after 28 days. BMD decreased 15%, BV/TV decreased 42%, Tb.Th decreased 17%, Tb.N decreased 30%, and Tb.Sp increased 62%.
Green et al., 2012 | In vivo. Eight-week-old and 16-week-old mice were irradiated with 5 Gy of 137Cs gamma rays. BV/TV, Conn.D, Tb.Sp, and Tb.N were measured 2 days, 10 days, and 8 weeks post radiation in the proximal tibia. | None of the microarchitecture parameters indicated significant bone loss at 2 days post-irradiation. BV/TV, Tb.N, Tb.Sp, and Conn.D all demonstrated significant bone loss at 10 days and 8 weeks post-irradiation. By 8 weeks, mice showed decreases of 45% and 51% for BV/TV, 34% and 21% for Tb.N, and 81% and 85% for Conn. D, as well as a 56% and 28% increase in Tb.Sp, in young and mature mice, respectively.
Green et al., 2013 | In vivo. eight-week old male C57BL/6 mice were irradiated with gamma irradiation at a total dose of 5 Gy. Mineral composition was assessed using Fourier transform infrared imaging (FTRI). Trabecular bone volume was measured using micro-computed tomography (micro-CT) | 10 days post-irradiation, significant decline was observed in the mineral/matrix ratio when compared to control groups. 10 days post-irradiation, a significant -41±12% and –33+4% decrease was also shown in bone volume fraction, with no improvement by 8 weeks post-irradiation.
Pendleton et al., 2021 | In vivo. 17-week-old male mice were exposed to 0, 1, 5 Gy of 137Cs gamma rays at 0.76 Gy/min. BV/TV, were measured 11 days and 12 weeks post radiation using micro-computed tomography. | BV/TV decreased for 0 Gy by 11.5% after 12 weeks compared to the control at 11 days. For 5 Gy, BV/TV decreased by 23% after 11 days and by 21,6% after 12 weeks compared to the control group. Results for 1 Gy were not significant.
Mandair et al., 2020 | In vivo. 12-week-old female BALB/cJ mice aged 12-weeks were exposed to 5 Gy radiation doses for four consecutive days, for a final dose of 20 Gy. Cortical mineral matrix ratio was evaluated by Raman spectroscopy. | Cortical mineral matrix ratio showed significant decrease by –16.9% in the endosteal bone and –7.5% in the mid cortical bone 2 weeks post-irradiation when compared to controls. Mineral matrix ratio progressively decreased continually 4- and 8-weeks post radiation.
Wernle et al. 2010 | In vivo, female mice aged 12-14 weeks were exposed to 5 Gy or 20 Gy of X-ray irradiation. Trabecular bone volume and trabecular spacing were measured via micro-computed tomography up to 26 weeks post-irradiation. | A significant decrease in BV/TV was shown in irradiated mice with both 5 Gy and 20 Gy at 6-, 12- and 26-weeks post irradiation. A significant increase in Trabecular spacing (Tb sp) was also shown in the 20 Gy irradiated mice when compared with control groups up to 13 weeks post-irradiation.

Feedback loops:
Not Identified

Taxonomic applicability:
Evidence for this relationship is from human, mice, and rat models, with considerable available evidence in mice and humans. The relationship is well supported in both males and females using in vivo models. There is in vivo evidence from studies conducted using preadolescent, adolescent, and adult rodent models.

References:
Alwood, J. S. et al. (2017), "Dose-and Ion-Dependent Effects in the Oxidative Stress Response to Space-Like Radiation Exposure in the Skeletal System", International Journal of Molecular Sciences, Vol. 18/10, MDPI, Basel, https://doi.org/10.3390/ijms18102117.
Alwood, J. S. et al. (2010), "Heavy ion irradiation and unloading effects on mouse lumbar vertebral microarchitecture, mechanical properties and tissue stresses", Bone, Vol. 47/2, Elsevier B.V., https://doi.org/10.1016/j.bone.2010.05.004.
Bandstra, E. R. et al. (2009), "Musculoskeletal changes in mice from 2050 cGy of simulated galactic cosmic rays", Radiation Research, Vol. 172/1, https://doi.org/10.1667/RR1509.1.
Bandstra, E. R. et al. (2008), "Long-term dose response of trabecular bone in mice to proton radiation", Radiation Research, Vol. 169/6, https://doi.org/10.1667/RR1310.1.
Baxter N. N. et al. (2005), “Risk of Pelvic Fractures in Older Women Following Pelvic Irradiation”, JAMA, Vol. 294, https://doi.org/10.1001/jama.294.20.2587
Blaber, E.A. et al. (2013), “Microgravity induces pelvic bone loss through osteoclastic activity, osteocytic osteolysis, and osteoblastic cell cycle inhibition by CDKN1a/p21”, PloS one, Vol. 8/4, e61372. https://doi.org/10.1371/journal.pone.0061372
Bokhari, R. S. et al. (2019), “Positive impact of low-dose, high-energy radiation on bone in partial- and/or full-weightbearing mice”, NPJ Microgravity, Vol. 5/13.
Chandra, A. et al. (2017), "Suppression of Sclerostin Alleviates Radiation-Induced Bone Loss by Protecting Bone-Forming Cells and Their Progenitors Through Distinct Mechanisms", Journal of Bone and Mineral Research, Vol. 32/2, https://doi.org/10.1002/jbmr.2996.
Chandra, A. et al. (2014), "PTH1-34 Alleviates Radiotherapy-induced Local Bone Loss by Improving Osteoblast and Osteocyte Survival", Bone, Vol. 67/1, Elsevier, Amsterdam, https://doi.org/10.1016/j.bone.2014.06.030
Costa, S., & Reagan, M. R. (2019), “Therapeutic Irradiation: Consequences for Bone and Bone Marrow Adipose Tissue” Frontiers in endocrinology, Vol. 10, Frontiers in Endocrinology, https://doi.org/10.3389/fendo.2019.00587
Cummings, S. R., D. Bates, and D. M. Black (2002), “Clinical Use of Bone Densitometry: Scientific Review”, Journal of the American Medical Association, Vol. 288/15, https://doi.org/10.1001/jama.288.15.1889.
Dickie, C. I. et al. (2009), “Bone Fractures Following External Beam Radiotherapy and Limb-Preservation Surgery for Lower Extremity Soft Tissue Sarcoma: Relationship to Irradiated Bone Length, Volume, Tumor Location and Dose”, International Journal of Radiation Oncology*Biology*Physics, Vol. 75/4, Elsevier, Amsterdam, https://doi.org/10.1016/j.ijrobp.2008.12.006
Donaubauer, A. J. et al. (2020), "The influence of radiation on bone and bone cells—differential effects on osteoclasts and osteoblasts", International Journal of Molecular Sciences, Vol. 21/17, https://doi.org/10.3390/ijms21176377.
Farris, M. K., et al. (2020), “Bench to Bedside: Animal Models of Radiation Induced Musculoskeletal Toxicity”, Cancers, Vol. 12/2, MDPI, Basel, https://doi.org/10.3390/cancers12020427
Fonseca, H. et al. (2014). “Bone Quality: The Determinants of Bone Strength and Fragility”, Sports Medicine, Vol. 44/1, Springer Nature, https://doi.org/10.1007/s40279-013-0100-7
Ghosh, P. et al. (2016), "Effects of High-LET Radiation Exposure and Hindlimb Unloading on Skeletal Muscle Resistance Artery Vasomotor Properties and Cancellous Bone Microarchitecture in Mice", Radiation Research, Vol. 185/3, https://doi.org/10.1667/RR4308.1.
Gong, B., Oest, M. E., Mann, K. A., Damron, T. A., & Morris, M. D. (2013). Raman spectroscopy demonstrates prolonged alteration of bone chemical composition following extremity localized irradiation. Bone, 57(1), 252–258. https://doi.org/10.1016/j.bone.2013.08.014
Green, D. E. et al. (2012), "Devastation of Adult Stem Cell Pools by Irradiation Precedes Collapse of Trabecular Bone Quality and Quantity", Journal of Bone and Mineral Research, Vol. 27, American Society for Bone and Mineral Research, Washington, https://doi.org/10.1002/JBMR.1505.
Green, D. E. et al. (2013). Altered composition of bone as triggered by irradiation facilitates the rapid erosion of the matrix by both cellular and physicochemical processes. PloS one, 8(5), e64952. https://doi.org/10.1371/journal.pone.0064952
Green, D. E., & Rubin, C. T. (2014), “Consequences of irradiation on bone and marrow phenotypes, and its relation to disruption of hematopoietic precursors”, Bone, Vol. 63, https://doi.org/10.1016/j.bone.2014.02.018
Hamilton, S. A. et al. (2006), "A murine model for bone loss from therapeutic and space-relevant sources of radiation", Journal of Applied Physiology, Vol. 101/3, https://doi.org/10.1152/japplphysiol.01078.2005.
Holm, T. et al. (1996), “Adjuvant preoperative radiotherapy in patients with rectal carcinoma: Adverse effects during long term follow-up of two randomized trials”, Cancer, Vol. 78/5, Willey, https://doi.org/10.1002/(SICI)1097-0142(19960901)78:5<968::AID-CNCR5>3.0.CO;2-8
Hui, S. K. et al. (2014), "The Influence of Therapeutic Radiation on the Patterns of Bone Remodeling in Ovary-Intact and Ovariectomized Mice", Calcified Tissue International, Vol. 23/1, Nature, https://doi.org/10.1007/s00223-012-9688-0
ICRP. (2007), “The 2007 Recommendations of the International Commission on Radiological Protection, Publication 103”, Annals of the ICRP, Vol.37
Jia, D. et al. (2011), “Rapid loss of bone mass and strength in mice after abdominal irradiation”, Radiation research, Vol. 176/5, 624–635. https://doi.org/10.1667/rr2505.1
Karim, L. and Judex, S. (2014), “Low level irradiation in mice can lead to enhanced trabecular bone morphology”, Journal of bone and mineral metabolism, Vol. 32/5, 476–483. https://doi.org/10.1007/s00774-013-0518-x
Lloyd, S. A. et al. (2012), "Effect of proton irradiation followed by hindlimb unloading on bone in mature mice: A model of long-duration spaceflight", Bone, Vol. 51/4, Elsevier, Amsterdam, https://doi.org/10.1016/j.bone.2012.07.001.
Macias, B. R. et al. (2016). Simulating the Lunar Environment: Partial Weightbearing and High-LET Radiation-Induce Bone Loss and Increase Sclerostin-Positive Osteocytes. Radiation research, 186(3), 254–263. https://doi.org/10.1667/RR13579.1
Mandair, G. S., Oest, M. E., Mann, K. A., Morris, M. D., Damron, T. A., & Kohn, D. H. (2020). Radiation-induced changes to bone composition extend beyond periosteal bone. Bone reports, 12, 100262. https://doi.org/10.1016/j.bonr.2020.100262
Nishiyama, K. et al. (1992), “Radiation osteoporosis - an assessment using single energy quantitative computed tomography”, European Radiology, Vol. 2, Nature, https://doi.org/10.1007/BF00175435
Oest, M. E. et al. (2016), “Parathyroid hormone attenuates radiation-induced increases in collagen crosslink ratio at periosteal surfaces of mouse tibia”, Bone, Vol. 86, 91–97. https://doi.org/10.1016/j.bone.2016.03.003
Oest, M. E., et al. (2018), “Longitudinal Effects of Single Hindlimb Radiation Therapy on Bone Strength and Morphology at Local and Contralateral Sites” Journal of bone and mineral research, Vol. 33/1, https://doi.org/10.1002/jbmr.3289
Orwoll, Eric S et al. (2013), “Skeletal health in long-duration astronauts: nature, assessment, and management recommendations from the NASA Bone Summit.” Journal of bone and mineral research : the official journal of the American Society for Bone and Mineral Research, Vol. 28/6, https://doi.org/10.1002/jbmr.1948
Overgaard, M. (1988), “Spontaneous Radiation-Induced Rib Fractures in Breast Cancer Patients Treated with Postmastectomy Irradiation—A Clinical Radiobiological Analysis of the Influence of Fraction Size and Dose-Response Relationships on Late Bone Damage”, Acta Oncologica, Vol. 27/2, Informa, London, https://doi.org/10.3109/02841868809090331
Pacheco, R. and H. Stock (2013), “Effects of radiation on bone”, Current osteoporosis reports, Vol. 11/4, Nature, https://doi.org/10.1007/s11914-013-0174-z
Pendleton, M. M. et al. (2021), “Relations Between Bone Quantity, Microarchitecture, and Collagen Cross-links on Mechanics Following In Vivo Irradiation in Mice”, JBMR plus, Vol. 5/11, e10545. https://doi.org/10.1002/jbm4.10545
Slyfield, C. R., et al. (2012), “Three-dimensional dynamic bone histomorphometry”, Journal of bone and mineral research, Vol. 27/2, Wiley, https://doi.org/10.1002/jbmr.553.
Stavnichuk, M., et al. (2020), “A systematic review and meta-analysis of bone loss in space travelers”, NPJ microgravity, Vol. 6, Nature, https://doi.org/10.1038/s41526-020-0103-2
Steczina, S. et al. (2020), “Dietary countermeasure mitigates simulated spaceflight-induced osteopenia in mice”, Scientific reports, Vol. 10/1, 6484. https://doi.org/10.1038/s41598-020-63404-x
Tian, Y. et al. (2017), "The Impact of Oxidative Stress on the Bone System in Response to the Space Special Environment", International Journal of Molecular Sciences, Vol. 18/10, MDPI, Basel, https://doi.org/10.3390/ijms18102132.
Turner, C. H. (2002). “Biomechanics of Bone: Determinants of Skeletal Fragility and Bone Quality”, Osteoporosis International, Vol. 13/2, Springer Nature, https://doi.org/10.1007/s001980200000
Wernle, J. D., Damron, T. A., Allen, M. J., & Mann, K. A. (2010). Local irradiation alters bone morphology and increases bone fragility in a mouse model. Journal of biomechanics, 43(14), 2738–2746. https://doi.org/10.1016/j.jbiomech.2010.06.017
Willey, J. S. et al. (2011), "Ionizing Radiation and Bone Loss: Space Exploration and Clinical Therapy Applications", Clinical Reviews in Bone and Mineral Metabolism, Vol. 9, Nature, https://doi.org/10.1007/s12018-011-9092-8.
Willey, J. S., (2010), “Risedronate prevents early radiation-induced osteoporosis in mice at multiple skeletal locations”, Bone, Vol. 46/1, https://doi.org/10.1016/j.bone.2009.09.002
Willey, J. S. et al. (2013), “Radiation Therapy-Induced Osteoporosis”, Primer on the Metabolic Bone Diseases and Disorders of Mineral Metabolism, Eighth Ed., John Wiley & Sons
Wright, L. E. et al. (2015), "Single-Limb Irradiation Induces Local and Systemic Bone Loss in a Murine Model", Journal of Bone and Mineral Research, American Society for Bone and Mineral Research, Washington, https://doi.org/10.1002/jbmr.2458.
Wright, L. E. (2018), “Radiotherapy-Induced Osteoporosis”, Primer on the Metabolic Bone Diseases and Disorders of Mineral Metabolism, Ninth ed, John Wiley & Sons
Yang, J., et al. (2018), “Effects of Iron Overload and Oxidative Damage on the Musculoskeletal System in the Space Environment: Data from Spaceflights and Ground-Based Simulation Models”, International journal of molecular sciences, Vol. 19/9, MDPI, Basel, https://doi.org/10.3390/ijms19092608
Yumoto, K., et al. (2010), “Short-term effects of whole-body exposure to 56fe ions in combination with musculoskeletal disuse on bone cells”, Radiation Research, Vol. 173/4, BioOne, https://doi.org/10.1667/RR1754.1
Zhang, J., et al. (2019), “Lowering iron level protects against bone loss in focally irradiated and contralateral femurs through distinct mechanisms”, Bone, Vol. 120, Elsevier, https://doi.org/10.1016/j.bone.2018.10.005
Zou, Q., et al. (2016), “Bone marrow stem cell dysfunction in radiation-induced abscopal bone loss”, Journal of orthopaedic surgery and research, Vol. 11, Nature https://doi.org/10.1186/s13018-015-0339-9